Pathway: diglucosyl-diacylglycerol biosynthesis
Organism: Bacillus cereus (strain B4264)

Class: Glycolipid metabolism

Member: Processive diacylglycerol beta-glucosyltransferase, gene ugtP (BCB4264_A0514), UniProt B7H9Q4, EC 2.4.1.315
  a 1,2-diacyl-3-O-(beta-D-glucopyranosyl)-sn-glycerol + UDP-alpha-D-glucose = a 1,2-diacyl-3-O-(beta-D-Glc-(1->6)-beta-D-Glc)-sn-glycerol + UDP + H(+) [RHEA:39031]
  a 1,2-diacyl-3-O-(beta-D-Glc-(1->6)-beta-D-Glc)-sn-glycerol + UDP-alpha-D-glucose = a 1,2-diacyl-3-O-(beta-D-Glc-(1->6)-beta-D-Glc-(1->6)-beta-D-Glc)-sn-glycerol + UDP + H(+) [RHEA:39027]
  a 1,2-diacyl-sn-glycerol + UDP-alpha-D-glucose = a 1,2-diacyl-3-O-(beta-D-glucopyranosyl)-sn-glycerol + UDP + H(+) [RHEA:17285]
  Location: Cell membrane
  Function: Processive glucosyltransferase involved in the biosynthesis of both the bilayer- and non-bilayer-forming membrane glucolipids. Is able to successively transfer up to three glucosyl residues to diacylglycerol (DAG), thereby catalyzing the formation of beta-monoglucosyl-DAG (3-O-(beta-D-glucopyranosyl)-1,2-diacyl-sn-glycerol), beta-diglucosyl-DAG (3-O-(beta-D-glucopyranosyl-beta-(1->6)-D-glucopyranosyl)-1,2-diacyl-sn-glycerol) and beta-triglucosyl-DAG (3-O-(beta-D-glucopyranosyl-beta-(1->6)-D-glucopyranosyl-beta-(1->6)-D-glucopyranosyl)-1,2-diacyl-sn-glycerol). Beta-diglucosyl-DAG is the predominant glycolipid found in Bacillales and is also used as a membrane anchor for lipoteichoic acid (LTA).
  Evidence for the pathway: by sequence model
